Isopentenyl diphosphate biosynthesis via DXP pathway in Chromohalobacter israelensis (strain ATCC BAA-138 / DSM 3043 / CIP 106854 / NCIMB 13768 / 1H11) (Chromohalobacter salexigens)

Class: Isoprenoid biosynthesis

Sub-pathway: isopentenyl diphosphate from 1-deoxy-D-xylulose 5-phosphate
Step 2 of 6: 2-C-methyl-D-erythritol 4-phosphate cytidylyltransferase, gene ispD (Csal_2638), UniProt Q1QU73, EC 2.7.7.60
  2-C-methyl-D-erythritol 4-phosphate + CTP + H(+) = 4-CDP-2-C-methyl-D-erythritol + diphosphate [RHEA:13429]
  Evidence for the pathway: by sequence model
Step 3 of 6: 4-diphosphocytidyl-2-C-methyl-D-erythritol kinase, gene ispE (Csal_1525), UniProt Q1QXD0, EC 2.7.1.148
  4-CDP-2-C-methyl-D-erythritol + ATP = 4-CDP-2-C-methyl-D-erythritol 2-phosphate + ADP + H(+) [RHEA:18437]
  Function: Catalyzes the phosphorylation of the position 2 hydroxy group of 4-diphosphocytidyl-2C-methyl-D-erythritol.
  Evidence for the pathway: by sequence model
Step 4 of 6: 2-C-methyl-D-erythritol 2,4-cyclodiphosphate synthase, gene ispF (Csal_2637), UniProt Q1QU74, EC 4.6.1.12
  4-CDP-2-C-methyl-D-erythritol 2-phosphate = 2-C-methyl-D-erythritol 2,4-cyclic diphosphate + CMP [RHEA:23864]
  Cofactors: a divalent metal cation
  Function: Involved in the biosynthesis of isopentenyl diphosphate (IPP) and dimethylallyl diphosphate (DMAPP), two major building blocks of isoprenoid compounds. Catalyzes the conversion of 4-diphosphocytidyl-2-C-methyl-D-erythritol 2-phosphate (CDP-ME2P) to 2-C-methyl-D-erythritol 2,4-cyclodiphosphate (ME-CPP) with a corresponding release of cytidine 5-monophosphate (CMP).
  Evidence for the pathway: by sequence model
Step 5 of 6: 4-hydroxy-3-methylbut-2-en-1-yl diphosphate synthase (flavodoxin), gene ispG (Csal_2854), UniProt Q1QTK8, EC 1.17.7.3
  (2E)-4-hydroxy-3-methylbut-2-enyl diphosphate + oxidized [flavodoxin] + H2O + 2 H(+) = 2-C-methyl-D-erythritol 2,4-cyclic diphosphate + reduced [flavodoxin] [RHEA:43604]
  Cofactors: [4Fe-4S] cluster
  Evidence for the pathway: by sequence model
Step 6 of 6: 4-hydroxy-3-methylbut-2-enyl diphosphate reductase, gene ispH (Csal_0484), UniProt Q1R0B2, EC 1.17.7.4
  isopentenyl diphosphate + 2 oxidized [2Fe-2S]-[ferredoxin] + H2O = (2E)-4-hydroxy-3-methylbut-2-enyl diphosphate + 2 reduced [2Fe-2S]-[ferredoxin] + 2 H(+) [RHEA:24488]
  dimethylallyl diphosphate + 2 oxidized [2Fe-2S]-[ferredoxin] + H2O = (2E)-4-hydroxy-3-methylbut-2-enyl diphosphate + 2 reduced [2Fe-2S]-[ferredoxin] + 2 H(+) [RHEA:24825]
  Cofactors: [4Fe-4S] cluster
  Function: Catalyzes the conversion of 1-hydroxy-2-methyl-2-(E)-butenyl 4-diphosphate (HMBPP) into a mixture of isopentenyl diphosphate (IPP) and dimethylallyl diphosphate (DMAPP). Acts in the terminal step of the DOXP/MEP pathway for isoprenoid precursor biosynthesis.
  Evidence for the pathway: by sequence model
